Organism: Homo sapiens

Steps, following the curated links (steps without a link are placed after those that make their inputs):

Step 1: TP53 binds the MDM2 gene
TP53 (p53) binds the p53 response element in the first intron of the MDM2 gene (Wu et al. 1993).
Equation: p-S15,S20-TP53 Tetramer + MDM2 gene => p-S15,S20-TP53 Tetramer:MDM2 Gene
Location: nucleoplasm
Where:
  p-S15,S20-TP53 Tetramer = complex of 4 p-S15,S20-TP53
  p-S15,S20-TP53: with O-phospho-L-serine at 20, O-phospho-L-serine at 15
  p-S15,S20-TP53 Tetramer:MDM2 Gene = complex of p-S15,S20-TP53 Tetramer, MDM2 gene
Evidence (PubMed): 8319905
Follows, from another pathway: CHEK2 phosphorylates TP53; CHEK1 phosphorylates TP53; PLK3 phosphorylates TP53
Followed by: step 2

Step 2: TP53 stimulates MDM2 transcription
Binding of TP53 (p53) to the p53 response element in the first intron of the MDM2 gene stimulates MDM2 transcription (Wu et al. 1993).
Equation: MDM2 gene => MDM2
Location: nucleoplasm
Activated by: p-S15,S20-TP53 Tetramer:MDM2 Gene (active unit: p-S15,S20-TP53 Tetramer)
Evidence (PubMed): 8319905
Followed by: step 3

Step 3: MDM2 translocates to the cytosol
Unphosphorylated MDM2 is exported from the nucleus into the cytosol (Mayo and Donner 2001).
Equation: MDM2 [nucleoplasm] => MDM2 [cytosol]
Evidence (PubMed): 11504915
Followed by: step 4

Step 4: AKT phosphorylates MDM2
AKT phosphorylates MDM2 on two serine residues, at positions 166 and 188 (Mayo and Donner 2001, Feng et al. 2004, Milne et al. 2004). AKT-mediated phosphorylation of the E3 ubiquitin-protein ligase MDM2 promotes nuclear localization and interferes with the interaction between MDM2 and p14-ARF, thereby decreasing p53 stability. This leads to a decreased expression of p53 target genes, such as BAX, that promote apoptosis (Zhou et al. 2001, Mayo and Donner 2001).
Equation: 2 ATP + MDM2 => 2 ADP + p-MDM2
Location: cytosol
Enzyme or catalyst: Active AKT, protein serine/threonine kinase activity (active unit: Active AKT) (EC 2.7.11.-)
Where:
  p-MDM2: with O-phospho-L-serine at 166, O-phospho-L-serine at 188
  Active AKT = any of p-T308,S473-AKT1, p-T309,S474-AKT2, p-T305,S472-AKT3
  p-T308,S473-AKT1: with O-phospho-L-threonine at 308, O-phospho-L-serine at 473
  p-T309,S474-AKT2: with O-phospho-L-threonine at 309, O-phospho-L-serine at 474
  p-T305,S472-AKT3: with O-phospho-L-threonine at 305, O-phospho-L-serine at 472
Evidence (PubMed): 11715018, 15527798, 11504915, 15169778
Follows, from another pathway: PDPK1 phosphorylates AKT at T308
Followed by: step 8

Step 5: mTORC2 phosphorylates SGK1
The TORC2 complex phosphorylates SGK1 at serine residue S422, located in the carboxy-terminal hydrophobic motif of SGK1. Phosphorylation at S422 contributes to SGK1 activation (Garcia-Martinez and Alessi 2008, Lu et al. 2010).
Equation: SGK1 + ATP => ADP + p-S422-SGK1
Location: cytosol
Enzyme or catalyst: mTORC2:PIP3 [plasma membrane], protein serine/threonine kinase activity (active unit: mTOR) (EC 2.7.11.-)
Where:
  p-S422-SGK1: with O-phospho-L-serine at 422
  mTORC2:PIP3 = complex of RICTOR, PRR5, MAPKAP1:PIP3, mTOR, mLst8
  MAPKAP1:PIP3 = complex of MAPKAP1, PIP3
  PIP3 = 1-phosphatidyl-1D-myo-inositol 3,4,5-trisphosphate(7-)
Evidence (PubMed): 18925875, 20338997
Followed by: step 6

Step 6: PDPK1 phosphorylates SGK1
PDPK1 (PDK1) activates SGK1 by phosphorylating threonine residue T256, located in the activation loop of SGK1. Phosphorylation of SGK1 at S422 facilitates subsequent phosphorylation at T256 (Kobayashi and Cohen 1999).
Equation: p-S422-SGK1 + ATP => p-T256,S422-SGK1 + ADP
Location: cytosol
Enzyme or catalyst: PDK1:PIP3 [plasma membrane], protein serine/threonine kinase activity (EC 2.7.11.-)
Where:
  p-T256,S422-SGK1: with O-phospho-L-serine at 422, O-phospho-L-threonine at 256
  PDK1:PIP3 = complex of PIP3, PDPK1
Evidence (PubMed): 10191262
Followed by: step 7

Step 7: SGK1 phosphorylates MDM2
SGK1 phosphorylates MDM2 at serine residues S166 and S188, resulting in MDM2 activation (Amato et al. 2009, Lyo et al. 2010). SGK1 may play a more prominent role in MDM2 activation than AKT (Lyo et al. 2010).
Equation: 2 ATP + MDM2 => 2 ADP + p-MDM2
Location: cytosol
Enzyme or catalyst: p-T256,S422-SGK1, protein serine/threonine kinase activity (EC 2.7.11.-)
Evidence (PubMed): 20438709, 19756449
Followed by: step 8

Step 8: MDM2 translocates to the nucleus
AKT- or SGK1-phosphorylated MDM2 residues S166 and S188 are in the vicinity of the MDM2 nuclear localization signal. MDM2 phosphorylation by AKT or SGK1 leads to MDM2 translocation from the cytosol to the nucleus (Mayo and Donner 2001).
Equation: p-MDM2 [cytosol] => p-MDM2 [nucleoplasm]
Evidence (PubMed): 11504915
Followed by: step 29, step 26, step 27, step 9

Step 9: MDM2 forms homo- or heterodimers
To efficiently function as an E3 ubiquitin ligase, MDM2 has to form dimers or higher order oligomers. MDM2 can homodimerize (Cheng et al. 2011) or heterodimerize with MDM4 (MDMX) (Sharp et al. 1999, Huang et al. 2011, Pant et al. 2011). Dimerization involves the RING domain of MDM2 and/or MDM4. Heterodimers of MDM2 and MDM4 may be particularly important during embryonic development (Pant et al. 2011).
Equation: 2 p-MDM2 + p-S166,S188-MDM2,MDM4 => p-S166,S188-MDM2 dimer, p-S166,S188-MDM2:MDM4
Location: nucleoplasm
Negative regulators: p-S1981,Ac-K3016-ATM
Where:
  p-S166,S188-MDM2,MDM4 = any of MDM4, p-MDM2
  p-S166,S188-MDM2 dimer, p-S166,S188-MDM2:MDM4 = any of p-S166,S188-MDM2 dimer, p-S166,S188-MDM2:MDM4
  p-S166,S188-MDM2 dimer = complex of 2 p-MDM2
  p-S166,S188-MDM2:MDM4 = complex of MDM4, p-MDM2
  p-S1981,Ac-K3016-ATM: with O-phospho-L-serine at 1981, N6-acetyl-L-lysine at 3016
Evidence (PubMed): 21986495, 10608892, 21730163, 21730132
Followed by: step 10, step 23, step 18
Leads on, in another pathway, to: MDM2 binds RUNX3; MDM2 ubiquitinates DYRK2; MDM2 ubiquitinates JMY

Step 10: MDM2 binds TP53
The N-terminal portion of MDM2 binds the N-terminal transactivation domain of TP53 (p53) and inhibits transcriptional transactivation by TP53 (Momand et al. 1992, Oliner et al. 1992, Oliner et al. 1993, Chen et al. 1993).
Equation: p-S166,S188-MDM2 dimer, p-S166,S188-MDM2:MDM4 + TP53 Tetramer => p-S166,S188-MDM2 dimer, p-S166,S188-MDM2,MDM4:TP53
Location: nucleoplasm
Negative regulators: PHF20
Where:
  TP53 Tetramer = complex of 4 TP53
  p-S166,S188-MDM2 dimer, p-S166,S188-MDM2,MDM4:TP53 = complex of p-S166,S188-MDM2 dimer, p-S166,S188-MDM2:MDM4, TP53 Tetramer
Evidence (PubMed): 1535557, 21986495, 1614537, 7686617, 8479525, 14507994
Follows, from another pathway: TP53 forms homotetramers
Followed by: step 11, step 13

Step 11: p14ARF forms a ternary complex with MDM2 and TP53
p14ARF forms a complex with TP53-bound MDM2 by interacting with the C-terminus of MDM2, while the N-terminus of MDM2 is involved in TP53 (p53) binding. p14ARF cannot associate with TP53 in the absence of MDM2 (Zhang et al. 1998).
Equation: p-S166,S188-MDM2 dimer, p-S166,S188-MDM2,MDM4:TP53 + p14ARF (CDKN2A) => p14ARF:p-S166,S188-MDM2 dimer,p-S166,S188-MDM2:MDM4:TP53
Location: nucleoplasm
Where:
  p14ARF:p-S166,S188-MDM2 dimer,p-S166,S188-MDM2:MDM4:TP53 = complex of p-S166,S188-MDM2 dimer, p-S166,S188-MDM2,MDM4:TP53, p14ARF (CDKN2A)
Evidence (PubMed): 9529249
Follows, from another pathway: p14ARF translocates to the nucleus
Followed by: step 12

Step 12: p14ARF sequesters MDM2
Binding of p14ARF to MDM2 decreases the half-life of MDM2, likely through promoting MDM2 degradation. Thus, p14ARF inhibits MDM2-mediated ubiquitination and degradation of TP53 (Zhang et al. 1998).
Equation: p14ARF:p-S166,S188-MDM2 dimer,p-S166,S188-MDM2:MDM4:TP53 => TP53 Tetramer + p14ARF:p-S166,S188-MDM2 dimer,p-S166,S188-MDM2:MDM4
Location: nucleoplasm
Where:
  p14ARF:p-S166,S188-MDM2 dimer,p-S166,S188-MDM2:MDM4 = complex of p-S166,S188-MDM2 dimer, p-S166,S188-MDM2:MDM4, p14ARF (CDKN2A)
Evidence (PubMed): 9529249

Step 13: MDM2 ubiquitinates TP53
MDM2 is an ubiquitin ligase whose expression is positively regulated by TP53 (p53) (Wu et al. 1993). MDM2 binds TP53 tetramer (Maki 1999) and promotes its ubiquitination and subsequent degradation (Fuchs et al. 1998). Formation of MDM2 homodimers (Cheng et al. 2011) or heterodimers with MDM4 (MDMX) is needed for efficient ubiquitination of TP53 (Linares et al. 2003). While MDM2-TP53 binding occurs at the amino-terminus of TP53, MDM2 ubiquitinates TP53 lysine residues at the carboxy-terminus. Acetylation of those lysines can inhibit MDM2-dependent ubiquitination (Li et al. 2002).
Equation: 12 Ubiquitin + p-S166,S188-MDM2 dimer, p-S166,S188-MDM2,MDM4:TP53 => PolyUb-TP53 Tetramer + p-S166,S188-MDM2 dimer, p-S166,S188-MDM2:MDM4
Location: nucleoplasm
Enzyme or catalyst: p-S166,S188-MDM2 dimer, p-S166,S188-MDM2,MDM4:TP53, ubiquitin protein ligase activity (EC 2.3.2.-)
Negative regulators: p14ARF:p-S166,S188-MDM2 dimer,p-S166,S188-MDM2:MDM4 (active unit: p14ARF (CDKN2A))
Where:
  Ubiquitin = any of RPS27A(1-76), UBA52(1-76), UBB(1-76), UBB(77-152), UBB(153-228), UBC(1-76), UBC(77-152), UBC(153-228), UBC(229-304), UBC(305-380), UBC(381-456), UBC(457-532), UBC(533-608), UBC(609-684)
  PolyUb-TP53 Tetramer = complex of 4 PolyUb-TP53
  PolyUb-TP53: with ubiquitinylated lysine
Evidence (PubMed): 12421820, 10347217, 9824166, 8319905, 21986495, 10722742, 14507994
Followed by: step 17, step 14
Leads on, in another pathway, to: GTSE1 binds TP53

Step 14: USP7 deubiquitinates TP53 and counteracts MDM2
USP7 (HAUSP) can deubiquitinate TP53, thereby prolonging TP53 half-life and enhancing TP53 activity (Li et al. 2002, Li et al. 2004, Sheng et al. 2006, Hu et al. 2006).
Equation: PolyUb-TP53 Tetramer + H2O => TP53 Tetramer + 4 Ubiquitin
Location: nucleoplasm
Enzyme or catalyst: USP7, cysteine-type deubiquitinase activity (EC 3.4.19.12)
Evidence (PubMed): 11923872, 15053880, 16402859, 16474402

Step 15: TP53 binds the CCNG1 gene
TP53 (p53) binds the p53 response element in the first intron of cyclin G1 (CCNG1) gene. An additional p53 response element may be located in the CCNG1 promoter (Okamoto and Beach 1994, Zauberman et al. 1995, Endo et al. 1996).
Equation: CCNG1 Gene + TP53 Tetramer => TP53 Tetramer:CCNG1 Gene
Location: nucleoplasm
Where:
  TP53 Tetramer:CCNG1 Gene = complex of CCNG1 Gene, TP53 Tetramer
Evidence (PubMed): 8954786, 7784084, 7957050
Follows, from another pathway: TP53 forms homotetramers
Followed by: step 16

Step 16: TP53 stimulates CCNG1 gene expression
Upon binding to the p53 response elements in the promoter and/or the first intron of CCNG1 (cyclin G1) gene, TP53 induces CCNG1 transcription (Okamoto and Beach 1994, Zauberman et al. 1995, Endo et al. 1996).
Equation: CCNG1 Gene => CCNG1
Location: nucleoplasm
Activated by: TP53 Tetramer:CCNG1 Gene (active unit: TP53 Tetramer)
Evidence (PubMed): 8954786, 7784084, 7957050
Followed by: step 27

Step 17: Ubiquitinated TP53 translocates to the cytosol
Upon MDM2-mediated ubiquitination, TP53 is exported from the nucleus to the cytosol. TP53 nuclear export requires the nuclear export sequence (NES) of TP53, but not the NES of MDM2 (Boyd et al. 2000. Geyer et al. 2000).
Equation: PolyUb-TP53 Tetramer [nucleoplasm] => PolyUb-TP53 Tetramer [cytosol]
Evidence (PubMed): 10980695, 10980696

Step 18: Phosphorylation of MDM4 by ATM
Human MDM4 (MDMX) is phosphorylated on serine residue S403 by ATM. This site is important for MDM2-mediated ubiquitination of MDM4 after induction of double strand DNA breaks (Pereg et al. 2005, Chen et al. 2005).
Equation: ATP + p-S166,S188-MDM2:MDM4 => ADP + p-S166,S188-MDM2:p-S403-MDM4
Location: nucleoplasm
Enzyme or catalyst: p-S1981,Ac-K3016-ATM, protein serine/threonine kinase activity (EC 2.7.11.-)
Where:
  p-S166,S188-MDM2:p-S403-MDM4 = complex of p-MDM2, p-S403-MDM4
  p-S403-MDM4: with O-phospho-L-serine at 403
Evidence (PubMed): 16163388, 15788536
Followed by: step 19

Step 19: Phosphorylation of MDM4 by CHEK2
CHEK2 (Chk2) kinase is required for phosphorylation of MDM4 at serine residues S342 and S367 in vivo. CHEK2-mediated phosphorylation stimulates MDM4 ubiquitination by MDM2 and subsequent degradation (Chen et al. 2005).
Equation: p-S166,S188-MDM2:p-S403-MDM4 + 2 ATP => 2 ADP + p-S166,S188-MDM2:p-S346,S367,S403-MDM4
Location: nucleoplasm
Enzyme or catalyst: p-S,3T-CHEK2, protein serine/threonine kinase activity (EC 2.7.11.-)
Where:
  p-S166,S188-MDM2:p-S346,S367,S403-MDM4 = complex of p-S346,S367,S403-MDM4, p-MDM2
  p-S346,S367,S403-MDM4: with O-phospho-L-serine at 342, O-phospho-L-serine at 367, O-phospho-L-serine at 403
  p-S,3T-CHEK2: with O-phospho-L-threonine at 68, O-phospho-L-serine at 379, O-phospho-L-threonine at 383, O-phospho-L-threonine at 387
Evidence (PubMed): 16163388
Follows, from another pathway: p-T68-CHEK2 autophosphorylates
Followed by: step 20

Step 20: MDM2 ubiquitinates phosphorylated MDM4
Once MDM4 is phosphorylated by ATM and CHEK2 in response to DNA damage, MDM2 ubiquitinates MDM4 and targets it for degradation (Chen et al. 2005, Pereg et al. 2005). The presence of MDM4 stimulates auto-ubiquitination of MDM2 (Linares et al. 2003).
Equation: 6 Ubiquitin + p-S166,S188-MDM2:p-S346,S367,S403-MDM4 => PolyUb,p-S166,S188-MDM2:PolyUb,p-S342,S367,S403-MDM4
Location: nucleoplasm
Enzyme or catalyst: p-S166,S188-MDM2:p-S346,S367,S403-MDM4, ubiquitin protein ligase activity (EC 2.3.2.-)
Where:
  PolyUb,p-S166,S188-MDM2:PolyUb,p-S342,S367,S403-MDM4 = complex of Ub,p-MDM2, PolyUb,p-S342,S367,S403-MDM4
  Ub,p-MDM2: with O-phospho-L-serine at 166, O-phospho-L-serine at 188, ubiquitinylated lysine
  PolyUb,p-S342,S367,S403-MDM4: with O-phospho-L-serine at 342, O-phospho-L-serine at 367, O-phospho-L-serine at 403, ubiquitinylated lysine
Evidence (PubMed): 16163388, 15788536, 14507994
Followed by: step 21, step 24

Step 21: USP2 binds the heterodimer of MDM2 and MDM4
The ubiquitin protease USP2 forms a tripartite complex with MDM2 and MDM4 (MDMX) by binding to the ubiquitinated heterodimer of MDM2 and MDM4 (Allende-Vega et al. 2010).
Equation: PolyUb,p-S166,S188-MDM2:PolyUb,p-S342,S367,S403-MDM4 + USP2 => USP2:PolyUb-MDM2:PolyUb-MDM4
Location: nucleoplasm
Where:
  USP2:PolyUb-MDM2:PolyUb-MDM4 = complex of PolyUb,p-S166,S188-MDM2:PolyUb,p-S342,S367,S403-MDM4, USP2
Evidence (PubMed): 19838211
Followed by: step 22

Step 22: USP2 deubiquitinates MDM2,MDM4
The ubiquitin protease USP2 deubiquitinates MDM2 and MDM4 but not TP53 (Stevenson et al. 2007, Allende-Vega et al. 2010).
Equation: USP2:PolyUb-MDM2:PolyUb-MDM4 + H2O => PolyUb + USP2 + p-S166,S188-MDM2:p-S346,S367,S403-MDM4
Location: nucleoplasm
Enzyme or catalyst: USP2:PolyUb-MDM2:PolyUb-MDM4, cysteine-type deubiquitinase activity (active unit: USP2) (EC 3.4.19.12)
Where:
  PolyUb = any of K6polyUb, K11polyUb, K48-polyubiquitin, K63polyUb, K27polyUb, K29polyUb, K33polyUb
Evidence (PubMed): 19838211, 17290220

Step 23: MDM2 homodimers auto-ubiquitinate
MDM2 undergoes auto-ubiquitination (Fang et al. 2000). Formation of homodimers may not be necessary for auto-ubiquitination (Cheng et al. 2011).
Equation: 2 Ubiquitin + p-S166,S188-MDM2 dimer => PolyUb,p-S166,S188-MDM2 homodimer
Location: nucleoplasm
Enzyme or catalyst: p-S166,S188-MDM2 dimer, ubiquitin protein ligase activity (EC 2.3.2.-)
Where:
  PolyUb,p-S166,S188-MDM2 homodimer = complex of 2 Ub,p-MDM2
Evidence (PubMed): 21986495, 10722742
Followed by: step 24

Step 24: DAXX binds Ub-MDM2 and USP7
DAXX paired amphipathic helix domain 2 (PAH2) binds MDM2, while DAXX PAH1 domain and acid rich region simultaneously bind USP7 (HAUSP) (Tang et al. 2006), forming a tripartite complex.
Equation: DAXX + PolyUb,p-S166,S188-MDM2:(PolyUb,p-S166,S188-MDM2, PolyUb,p-S342,S367,S403-MDM4) + USP7 => DAXX:(PolyUb,p-S166,S188-MDM2):USP7
Location: nucleoplasm
Where:
  PolyUb,p-S166,S188-MDM2:(PolyUb,p-S166,S188-MDM2, PolyUb,p-S342,S367,S403-MDM4) = any of PolyUb,p-S166,S188-MDM2 homodimer, PolyUb,p-S166,S188-MDM2:PolyUb,p-S342,S367,S403-MDM4
  DAXX:(PolyUb,p-S166,S188-MDM2):USP7 = complex of DAXX, PolyUb,p-S166,S188-MDM2:(PolyUb,p-S166,S188-MDM2, PolyUb,p-S342,S367,S403-MDM4), USP7
Evidence (PubMed): 16845383
Followed by: step 25

Step 25: USP7 deubiquitinates MDM2
In the presence of DAXX, USP7 deubiquitinates MDM2. DAXX expression therefore prolongs MDM2 half-life and inhibits TP53 activation (Tang et al. 2006). In the absence of DAXX or when DNA damage response is activated (Tang et al. 2006), USP7 associates with ubiquitinated TP53 rather than ubiquitinated MDM2 (Li et al. 2004, Sheng et al. 2006, Hu et al. 2006). USP7 also deubiquitinates MDM4 (MDMX) (Meulmeester et al. 2005, Sarkari et al. 2010). The role of DAXX in deubiquitination of MDM4 has not been examined.
Equation: DAXX:(PolyUb,p-S166,S188-MDM2):USP7 + H2O => p-S166,S188-MDM2:(p-S166,S188-MDM2,p-S346,S367,S403-MDM4) + DAXX + 2 Ubiquitin + USP7
Location: nucleoplasm
Enzyme or catalyst: DAXX:(PolyUb,p-S166,S188-MDM2):USP7, cysteine-type deubiquitinase activity (active unit: USP7) (EC 3.4.19.12)
Where:
  p-S166,S188-MDM2:(p-S166,S188-MDM2,p-S346,S367,S403-MDM4) = any of p-S166,S188-MDM2 dimer, p-S166,S188-MDM2:p-S346,S367,S403-MDM4
Evidence (PubMed): 20713061, 15053880, 15916963, 16845383, 16402859, 16474402

Step 26: (CDK1,CDK2):CCNA phosphorylates MDM2 at T218
CDK1 or CDK2 in complex with CCNA (cyclin A) phosphorylates MDM2 at threonine residue T218. Phosphorylation of MDM2 at T218 increases its affinity for p14-ARF and reduces its affinity for TP53 (p53), thus resulting in TP53 upregulation (Zhang and Prives 2001).
Equation: p-MDM2 + ATP => ADP + p-S166,S188,T218-MDM2
Location: nucleoplasm
Enzyme or catalyst: CCNA:p-CDK1/2, cyclin-dependent protein serine/threonine kinase activity (EC 2.7.11.22)
Where:
  p-S166,S188,T218-MDM2: with O-phospho-L-threonine at 218, O-phospho-L-serine at 166, O-phospho-L-serine at 188
  CCNA:p-CDK1/2 = any of CCNA:p-T161-CDK1, CCNA:p-T160-CDK2
  CCNA:p-T161-CDK1 = any of CCNA2:p-T161-CDK1, CCNA1:p-T161-CDK1
  CCNA2:p-T161-CDK1 = complex of CCNA2, p-T161-CDK1
  p-T161-CDK1: with O-phospho-L-threonine at 161
  CCNA1:p-T161-CDK1 = complex of CCNA1, p-T161-CDK1
  CCNA:p-T160-CDK2 = complex of p-T160-CDK2, CCNA
  p-T160-CDK2: with O-phospho-L-threonine at 160
  CCNA = any of CCNA1, CCNA2
Evidence (PubMed): 11359766
Followed by: step 27

Step 27: CCNG1 recruits PP2A-PPP2R5C to MDM2
CCNG1 (cyclin G1) simultaneously interacts with the regulatory subunit of the PP2A protein phosphatase complex, PPP2R5C (Okamoto et al. 1996), and MDM2, thus recruiting the PP2A complex to MDM2 (Okamoto et al. 2002).
Equation: PP2A-PPP2R5C + p-T218,S166,S188-MDM2, p-S166,S188-MDM2 + CCNG1 => PPP2A-PPPR5C:CCNG1:(p-T218-MDM2, p-S166-MDM2)
Location: nucleoplasm
Where:
  PP2A-PPP2R5C = complex of PP2A-subunit A, PP2A-catalytic subunit C, PPP2R5C
  PP2A-subunit A = any of PPP2R1A, PPP2R1B
  PP2A-catalytic subunit C = any of PPP2CA, PPP2CB
  p-T218,S166,S188-MDM2, p-S166,S188-MDM2 = any of p-S166,S188,T218-MDM2, p-MDM2
  PPP2A-PPPR5C:CCNG1:(p-T218-MDM2, p-S166-MDM2) = complex of PP2A-PPP2R5C, p-T218,S166,S188-MDM2, p-S166,S188-MDM2, CCNG1
Evidence (PubMed): 8887688, 11983168
Followed by: step 28

Step 28: PP2A-PP2R5C dephosphorylates MDM2
The protein serine/threonine phosphatase complex PP2A, recruited to MDM2 through interaction of the PP2A regulatory subunit PPP2R5C and cyclin G1 (CCNG1) dephosphorylates MDM2 on threonine residue T218 (T218 in human MDM2 corresponds to T216 in mouse Mdm2). Dephosphorylation of T218 increases the affinity of MDM2 for TP53 (p53), leading to p53 down-regulation (Okamoto et al. 2002).
CCNG1-recruited PP2A can also dephosphorylate serine residue S166 of human MDM2 (Okamoto et al. 2002).
Equation: PPP2A-PPPR5C:CCNG1:(p-T218-MDM2, p-S166-MDM2) + H2O => PP2A-PPP2R5C + MDM2 + Pi + CCNG1
Location: nucleoplasm
Enzyme or catalyst: PPP2A-PPPR5C:CCNG1:(p-T218-MDM2, p-S166-MDM2), protein serine/threonine phosphatase activity (active unit: PP2A-PPP2R5C) (EC 3.1.3.16)
Evidence (PubMed): 11983168

Step 29: ATM phosphorylates MDM2
ATM phosphorylates MDM2 on three serine residues (S386, S395, S407) and one threonine residue (T419) in vicinity to the RING domain. ATM-mediated phosphorylation of MDM2 in response to DNA damage (DNA double strand breaks) prevents MDM2 dimerization, binding of TP53 (p53) and MDM2-mediated ubiquitination of TP53 (Cheng et al. 2009, Cheng et al. 2011).
Equation: p-MDM2 + 4 ATP => 4 ADP + p-5S,T-MDM2
Location: nucleoplasm
Enzyme or catalyst: p-S1981,Ac-K3016-ATM, protein serine/threonine kinase activity (EC 2.7.11.-)
Where:
  p-5S,T-MDM2: with O-phospho-L-serine at 166, O-phospho-L-serine at 188, O-phospho-L-serine at 386, O-phospho-L-serine at 395, O-phospho-L-serine at 407, O-phospho-L-threonine at 419
Evidence (PubMed): 19816404, 21986495
Follows, from another pathway: MRN activates ATM

Step 30: RNF34 or RFFL ubiquitinates phosphorylated TP53
E3 ubiquitin ligases RNF34 (CARP1) and RFFL (CARP2) can ubiquitinate TP53 (p53) phosphorylated at the N-terminus and target it for proteasome-mediated degradation (Yang et al. 2007).
Equation: p-S15,S20-TP53 Tetramer + Ubiquitin => PolyUb,p-S15,S20-TP53 Tetramer
Location: nucleoplasm
Enzyme or catalyst: RNF34,RFFL, ubiquitin protein ligase activity (EC 2.3.2.-)
Where:
  PolyUb,p-S15,S20-TP53 Tetramer = complex of 4 PolyUb,p-S15,S20-TP53
  PolyUb,p-S15,S20-TP53: with O-phospho-L-serine at 20, O-phospho-L-serine at 15, ubiquitinylated lysine
  RNF34,RFFL = any of RFFL, RNF34
Evidence (PubMed): 17121812
Follows, from another pathway: CHEK2 phosphorylates TP53; CHEK1 phosphorylates TP53; PLK3 phosphorylates TP53

Members (36): AKT1, AKT2, AKT3, ATM, CCNA1, CCNA2, CCNG1, CDK1, CDK2, CDKN2A, CHEK2, DAXX, MAPKAP1, MDM2, MDM4, MLST8, MTOR, PDPK1, PHF20, PPP2CA, PPP2CB, PPP2R1A, PPP2R1B, PPP2R5C, PRR5, RFFL, RICTOR, RNF34, RPS27A, SGK1, TP53, UBA52, UBB, UBC, USP2, USP7

These steps make up the pathway: Regulation of TP53 Degradation
Reactome R-HSA-6804757

Part of: Regulation of TP53 Expression and Degradation

In unstressed cells, TP53 (p53) has a short half-life as it undergoes rapid ubiquitination and proteasome-mediated degradation. The E3 ubiquitin ligase MDM2, which is a transcriptional target of TP53, plays the main role in TP53 protein down-regulation (Wu et al. 1993). MDM2 forms homodimers and homo-oligomers, but also functions as a heterodimer/hetero-oligomer with MDM4 (MDMX) (Sharp et al. 1999, Cheng et al. 2011, Huang et al. 2011, Pant et al. 2011). The heterodimers of MDM2 and MDM4 may be especially important for downregulation of TP53 during embryonic development (Pant et al. 2011).
The nuclear localization of MDM2 is positively regulated by AKT- or SGK1- mediated phosphorylation (Mayo and Donner 2001, Zhou et al. 2001, Amato et al. 2009, Lyo et al. 2010). Phosphorylation of MDM2 by CDK1 or CDK2 decreases affinity of MDM2 for TP53 (Zhang and Prives 2001). ATM and CHEK2 kinases, activated by double strand DNA breaks, phosphorylate TP53, reducing its affinity for MDM2 (Banin et al. 1998, Canman et al. 1998, Khanna et al. 1998, Chehab et al. 1999, Chehab et al. 2000). At the same time, ATM phosphorylates MDM2, preventing MDM2 dimerization (Cheng et al. 2009, Cheng et al. 2011). Both ATM and CHEK2 phosphorylate MDM4, triggering MDM2-mediated ubiquitination of MDM4 (Chen et al. 2005, Pereg et al. 2005). Cyclin G1 (CCNG1), transcriptionally induced by TP53, targets the PP2A phosphatase complex to MDM2, resulting in dephosphorylation of MDM2 at specific sites, which can have either a positive or a negative impact on MDM2 function (Okamoto et al. 2002).
In contrast to MDM2, E3 ubiquitin ligases RNF34 (CARP1) and RFFL (CARP2) can ubiquitinate phosphorylated TP53 (Yang et al. 2007).
In addition to ubiquitinating MDM4 (Pereg et al. 2005), MDM2 can also undergo auto-ubiquitination (Fang et al. 2000). MDM2 and MDM4 can be deubiquitinated by the ubiquitin protease USP2 (Stevenson et al. 2007, Allende-Vega et al. 2010). The ubiquitin protease USP7 can deubiquitinate TP53, but in the presence of DAXX deubiquitinates MDM2 (Li et al. 2002, Sheng et al. 2006, Tang et al. 2006).
The tumor suppressor p14-ARF, expressed from the CDKN2A gene in response to oncogenic or oxidative stress, forms a tripartite complex with MDM2 and TP53, sequesters MDM2 from TP53, and thus prevents TP53 degradation (Zhang et al. 1998, Parisi et al. 2002, Voncken et al. 2005).
For review of this topic, please refer to Kruse and Gu 2009.
Evidence (PubMed): 9529249, 16163388, 9733514, 11715018, 11504915, 8319905, 11883935, 11983168, 11359766, 15563468, 10570149, 17121812, 19838211, 10673500, 19450511, 21730132, 15788536, 16474402, 19816404, 21986495, 20438709, 21730163, 9733515, 17290220, 16845383, 11923872, 10608892, 9843217, 19756449, 10722742